Organism: Homo sapiens

Receptors in cell-cell communication lists:
NCAM1 (Neural cell adhesion molecule 1): listed by Baccin 2019 (via LIANA), HPMR (via LIANA), NicheNet v2; most lists have ligand and receptor the other way round
[this ligand] (Roundabout homolog 1): listed by ConnectomeDB2025, connectomeDB2020; plasma membrane ligand; PMID 12504588
ROBO2 (Roundabout homolog 2): listed by ConnectomeDB2025, NicheNet v1; predicted; PMID 12504588
DCC (Netrin receptor DCC): listed by NicheNet v1; predicted
ROBO3 (Roundabout homolog 3): listed by ConnectomeDB2025; PMID 16226035
ROBO4 (Roundabout homolog 4): listed by NicheNet v1; predicted

Ligand: ROBO1
Protein name: Roundabout homolog 1